# CDK11 (cyclin dependent kinase 19)

Organism: Homo sapiens
Source: Phospho.ELM

Substrates and sites (1):
- EIF3F (eukaryotic translation initiation factor 3 subunit F): S46 APVPAAAPASSSDPAAAAAAT; PMID 12446680
